hopanoid biosynthesis (bacteria)

14 reactions in ModelSEED biochemistry, ordered through shared intermediates.

1. farnesyl-diphosphate:farnesyl-diphosphate farnesyltransferase (rxn00498): 2 Farnesyldiphosphate => PPi + Presqualene diphosphate. EC 2.5.1.-, 2.5.1.103, 2.5.1.21, 2.5.1.96
2. unnamed reaction (rxn45829): H2O + Presqualene diphosphate <=> PPi + hydroxysqualene. EC 4.2.3.156
3. unnamed reaction (rxn43624): FADH2 + hydroxysqualene => H2O + FAD + Supraene. EC 1.17.8.1
4. squalene hydro-lyase (tetrahymanol forming) (rxn02064): H2O + Supraene => Tetrahymanol. EC 4.2.1.123
5. squalene mutase (cyclizing) (rxn05070): Supraene => Diploptene. EC 5.4.99.17
6. unnamed reaction (rxn43433): S-Adenosyl-L-methionine + Diploptene + Donor-H2 <=> L-Methionine + H+ + Acceptor + LMPR04000012
7. unnamed reaction (rxn43353): L-Methionine + 5'-Deoxyadenosine + cob(III)alamin + 2-methyltetrahymanol => S-Adenosyl-L-methionine + Tetrahymanol + Methylcobalamin
8. unnamed reaction (rxn48104): S-Adenosyl-L-methionine + Methylcobalamin + 32,33,34,35-bacteriohopanetetrol <=> L-Methionine + 5'-Deoxyadenosine + cob(III)alamin + 2-methylbacteriohopane-32,33,34,35-tetrol
9. unnamed reaction (rxn45485): L-Methionine + 5'-Deoxyadenosine + cob(III)alamin + 2-methyldiplopterol => S-Adenosyl-L-methionine + 22-Hopanol + Methylcobalamin
10. squalene mutase (cyclizing) (rxn05071): H2O + Supraene => 22-Hopanol. EC 4.2.1.129
11. unnamed reaction (rxn41079): L-Glutamate + formyl hopane <=> 2-Oxoglutarate + 35-aminobacteriohopane-32,33,34-triol. dG'0 -0.3 +/- 0.5 kcal/mol (eQuilibrator)
12. formyl hopane synthase (rxn44566): (5-D-ribonyl)hopane <=> formyl hopane. dG'0 0.4 +/- 0.2 kcal/mol (eQuilibrator)
13. bacteriohopanetetrol synthase (rxn45641): Donor-H2 + formyl hopane <=> Acceptor + 32,33,34,35-bacteriohopanetetrol
14. unnamed reaction (rxn45809): H2O + LMPR04000012 <=> Adenine + (5-D-ribonyl)hopane

Classes: Triterpenoid Biosynthesis; Terpenoid Biosynthesis; Secondary Metabolite Biosynthesis